EC 1.18.1.2: ferredoxin-NADP+ reductase (BRENDA) (part 3 of 18)
Reaction: 2 reduced ferredoxin + NADP+ + H+ = 2 oxidized ferredoxin + NADPH

Natural substrates and products:
- FNR interacts with several partners, e.g. the NDH complex in the thylakoids, association of FNR with cytochrome b6f or PGRL1 or the photosystem I, overview; Spinacia oleracea, Zea mays, Nicotiana tabacum, Arabidopsis thaliana [Benz 2010]
- FNR is bound to the oxygen evolving complex proteins, and also to a heat stable socalled connectein protein of 10 kDa, which binds two molecules of FNR and is involved in membrane binding. Chloroplast FNR co-purifies with the Cyt b6f complex, while unlike bacterial FNR, it does not bind to NDH complexes; Triticum aestivum, Arabidopsis thaliana, Zea mays [Mulo 2010]
- enzyme is involved in anaerobic metabolism, phylogenetic evolution, relationships, and classification, overview; Escherichia coli [Ceccarelli 2004]
- enzyme is involved in cyclic electron transport and chlororespiration; Spinacia oleracea [Bojko 2003]
- enzyme is involved in nitrogenase reduction, phylogenetic evolution, relationships, and classification, overview; Azotobacter vinelandii [Ceccarelli 2004]
- enzyme is involved in photosynthesis and nitrite assimilation, phylogenetic evolution, relatiionships, and classification, overview; Spinacia oleracea [Ceccarelli 2004]
- enzyme is involved in the antioxidant response and facilitation of the provision of reduced flavodoxin for the reduction of nitrogenase; Rhodobacter capsulatus [Perez-Dorado 2004]
- ferredoxin-NADP+ reductase not involved in cyclic electron transport; Spinacia oleracea [Böhme 1977]
- heme-iron scavenging by heme oxygenase in Leptospira. interrogans requires only plastidic-type ferredoxin-NADP+ reductase as redox partner. The enzyme provides the electrons for heme turnover by heme oxygenase; Leptospira interrogans [Soldano 2014]
- involved in oxidative stress; Azotobacter vinelandii [Sridhar Prasad 1998]
- pathway of cyclic electron transport includes both ferredoxin and ferredoxin-NADP+ reductase, but not the NADP+-binding site of the reductase; Spinacia oleracea [Shahak 1981]
- phylogenetic evolution, relatiionships, and classification, overview; Chlamydomonas reinhardtii, Rhodobacter capsulatus, Leptospira interrogans [Ceccarelli 2004]
- phylogenetic evolution, relationships, and classification, overview; Cyanophora paradoxa, Anabaena sp., Anabaena sp. PCC7119 [Ceccarelli 2004]
- the enzyme reduces flavodoxin I and flavodoxin II, reaction of EC 1.19.1.1, and ferredoxin, ferredoxin being the kinetically and thermodynamically preferred partner. Ferredoxin binds to FNR with high affinity (Kd below 0.5 microM) and is reduced under single-turnover conditions. Flavodoxin I and flavodoxin II show affinities about 4- to 7fold weaker and reduction rates that are 10- to 100fold slower than those for ferredoxin; Escherichia coli [Wan 2002]
- 2 oxidized ferredoxin + NADPH <=> 2 reduced ferredoxin + NADP+ + H+; Rhodobacter capsulatus, Thermotoga maritima, Bacillus subtilis, Bacillus subtilis 168 [Valle 2015, Demmer 2015, Seo 2015b]
- 2 reduced ferredoxin + NADP+ + H+ <=> 2 oxidized ferredoxin + NADPH; Brucella ovis, Brucella ovis ATCC 25840, Arabidopsis thaliana, Arabidopsis thaliana Col-0 [Perez-Amigot 2019, Grabsztunowicz 2021]
- 2 reduced ferredoxin + NADP+ -> 2 oxidized ferredoxin + NADPH + H+ (ferredoxin Xac1762 is a potential substrate); Xanthomonas axonopodis [Tondo 2011]
- 2 reduced ferredoxin + NADP+ <=> 2 oxidized ferredoxin + NADPH + H+; Zea mays, Anabaena sp., Triticum aestivum, Arabidopsis thaliana, Triticum aestivum Paragon, Synechocystis sp., Spinacia oleracea, Pisum sativum, Cryptosporidium parvum, Cryptosporidium parvum IOWA-1, Bacillus subtilis, Nicotiana tabacum [Kimata-Ariga 2010, Peregrina 2010, Mulo 2010, Moolna 2010, Dumit 2010, Liu 2010, Grzyb 2011, Alte 2010, Lei 2010, Komori 2010b, Benz 2010]
- 2 reduced ferredoxin + NADP+ <=> 2 oxidized ferredoxin + NADPH + H+ (the enzyme plays an important role in the redox cycle of ferredoxin in the archaeon); Sulfurisphaera tokodaii, Sulfurisphaera tokodaii 7 [Yan 2014]
- [4Fe-4S]-ferredoxin + NADPH <=> reduced [4Fe-4S]-ferredoxin + NADP+ ([4Fe-4S]-ferredoxin of Pseudomonas putida is similar to ferredoxin FdI of Azotobacter vinelandii, the Pseudomonas putida chromosome contains two [2Fe-2S] ferredoxins (FdA and FdB), three [4Fe-4S] ferredoxins (4FdA, 4FdB and FdxA) and one flavodoxin (Fld)); Pseudomonas putida, Pseudomonas putida KT 2240 [Yeom 2009b]
- FMNH2 + NADP+ -> FMN + NADPH + H+; Escherichia coli [Wan 2002]
- NADPH + oxidized ferredoxin -> NADP+ + reduced ferredoxin (first enzyme in mitochondrial P-450-linked monooxygenase system catalyzing several steps in the biosynthesis of steroid hormones, bile acids or vitamin D3 in various tissues); Ovis aries [Yamazaki 1990]
- NADPH + oxidized ferredoxin -> NADP+ + reduced ferredoxin (key enzyme catalyzing the electron transport between NADPH generated by pentose phosphate pathway and ferredoxin in plastids of plant heterotrophic tissues); Ovis aries [Yamazaki 1990]
- NADPH + oxidized ferredoxin -> NADP+ + reduced ferredoxin (supports in vivo reduction of membrane bound adrenal mitochondrial P-450); Sus scrofa [Gnanaiah 1986]
- oxidized ferredoxin + NADPH -> reduced ferredoxin + NADP+ (ferredoxin-dependent enzyme radical generation and enzyme activation, electron supply from NADPH); Escherichia coli [Jarrett 2002]
- oxidized ferredoxin + NADPH <=> reduced ferredoxin + NADP+; Escherichia coli [Wan 2002]
- oxidized ferredoxin + NADPH <=> reduced ferredoxin + NADP+ (Hydrogenobacter thermophilus expresses three ferredoxins: [4Fe-4S]-type Fd1 and Fd2, and [2Fe-2S]-type Fd3); Hydrogenobacter thermophilus, Hydrogenobacter thermophilus TK-6 / IAM 12695 [Ikeda 2009]
- oxidized ferredoxin + NADPH <=> reduced ferredoxin + NADP+ + H+; Chlorobaculum tepidum, Chlorobaculum tepidum ATCC 49652, Agarophyton chilense [Seo 2016, Vorphal 2017]
- reduced ferredoxin + NADP+ + H+ -> oxidized ferredoxin + NADPH; Synechocystis sp., Arabidopsis thaliana, Bacillus subtilis, Zea mays, Brassica napus, Leptospira interrogans, Escherichia coli, Synechocystis sp. PCC 6803, Trichormus variabilis, Pyrococcus furiosus, Pyrococcus furiosus COM1, Nostoc sp. PCC 7119, Chlamydomonas reinhardtii, Chlamydomonas reinhardtii CC124, Pseudomonas aeruginosa [Szczepaniak 2013, Lintala 2014, Seo 2015b, Shinohara 2017, Tewari 2014, Kinoshita 2017, Soldano 2014, Kinoshita 2015, Yan 2015, Grzyb 2018, Alcantara-Sanchez 2017, Nguyen 2017, Quaranta 2016, Omairi-Nasser 2014, Mulo 2017, Mosebach 2017, Hachiya 2016, Lehtimaeki 2014, Kozuleva 2016, Boonma 2017]
- reduced ferredoxin + NADP+ + H+ <=> oxidized ferredoxin + NADPH; Chlorobaculum tepidum, Chlorobaculum tepidum ATCC 49652, Brassica napus, Agarophyton chilense, Xanthomonas citri pv. citri, Bacillus subtilis, Bacillus subtilis 168 [Seo 2016, Tewari 2014, Vorphal 2017, Martinez-Julvez 2018, Seo 2018, Seo 2014]
- reduced ferredoxin + NADP+ -> oxidized ferredoxin + NADPH; Bacillus subtilis, Spinacia oleracea, Equisetum arvense, Rhodobacter capsulatus, Rhodobacter capsulatus 37b4 [Seo 2004, Aliverti 2004, Teshima 2003, Bittel 2003]
- reduced ferredoxin + NADP+ -> oxidized ferredoxin + NADPH (generation of NADPH); Synechococcus sp. [Gomez-Lojero 2003]
- reduced ferredoxin + NADP+ -> oxidized ferredoxin + NADPH (terminal step in the non-cyclic photosynthetic electron transfer chain); Spinacia oleracea [Grzyb 2004]
- reduced ferredoxin + NADP+ -> oxidized ferredoxin + NADPH + H+; Escherichia coli [Wan 2002]
- reduced ferredoxin + NADP+ <=> oxidized ferredoxin + NADPH; Cyanophora paradoxa, Chlamydomonas reinhardtii, Escherichia coli, Spinacia oleracea, Rhodobacter capsulatus, Azotobacter vinelandii, Anabaena sp., Leptospira interrogans, Anabaena sp. PCC7119 [Ceccarelli 2004, Faro 2002, Carrillo 2003]
- reduced ferredoxin + NADP+ <=> oxidized ferredoxin + NADPH (delivers NADPH or reduced ferredoxin for several metabolic reactions, involved in photosynthesis); Anabaena sp. [Medina 2004]
- reduced ferredoxin + NADP+ <=> oxidized ferredoxin + NADPH (delivers NADPH or reduced ferredoxin for several metabolic reactions, involved in photosynthesis, enzyme-substrate interactions, overview); Spinacia oleracea [Medina 2004]
- reduced ferredoxin + NADP+ <=> oxidized ferredoxin + NADPH (enzyme catalyzes the final step of photosynthetic electron transfer from the iron-sulfur protein ferredoxin reduced by photosystem I to NADP+ providing NADPH necessary for CO2 assimilation in plants, in root and heterotrophic tissue, the reaction is driven towards ferredoxin reduction); Spinacia oleracea, Pisum sativum, Zea mays, Capsicum annuum [Carrillo 2003]
- reduced ferredoxin + NADP+ <=> oxidized ferredoxin + NADPH (enzyme catalyzes the final step of photosynthetic electron transfer fron the iron-sulfur protein ferredoxin reduced by photosystem I to NADP+ providing NADPH necessary for CO2 assimilation, enzyme is involved in dinitrogen fixation in heterocysts); Cyanobacteria [Carrillo 2003]
- reduced ferredoxin + NADP+ <=> oxidized ferredoxin + NADPH (enzyme is involved in protection against oxidative stress, and in activation of anaerobic enzymes); Escherichia coli [Carrillo 2003]
- reduced ferredoxin + NADP+ <=> oxidized ferredoxin + NADPH (enzyme is involved in the electron transfer cascade from photosystem I to NADP+, formation of a ternary complex between photosystem I, ferredoxin, and enzyme); Synechocystis sp. [Cassan 2005]
- reduced ferredoxin + NADP+ <=> oxidized ferredoxin + NADPH (in root and heterotrophic tissue, the reaction is driven towards ferredoxin reduction, reaction is part of nitrogen assimilation in nonphotosynthetic tissues); Zea mays [Carrillo 2003]
- reduced ferredoxin + NADP+ <=> oxidized ferredoxin + NADPH (responsible for NADPH generation); Spinacia oleracea, Pisum sativum, Zea mays, Capsicum annuum, Trichormus variabilis [Karplus 2004]
- reduced ferredoxin + NADP+ <=> oxidized ferredoxin + NADPH (reverse reaction is involved in activation of enzymes that participate in anaerobic metabolism); Escherichia coli [Medina 2004]
- reduced ferredoxin + NADP+ <=> oxidized ferredoxin + NADPH (reverse reaction is involved in activation of enzymes that participate in anaerobic metabolism, removal of free radicals gegnerated during the metabolsim); Azotobacter vinelandii [Medina 2004]

Substrates and products:
- DNA degradation occurring in the presence of NADPH, Fe(III)-EDTA and hydrogen peroxide is potently enhanced by the purified enzyme. The enzyme is capable of functioning as ferric reductase and of driving the Fenton reaction in the absence or presence of free flavin; Synechocystis sp. [Sato 2011]
- FPR supports the efficient degradation of heme by heme oxygenase; Pseudomonas aeruginosa [Wang 2007]
- Fpr also catalyzes irreversible electron transfer (diaphorase activity), which drives the oxidation of NADPH in a wide variety of electron acceptors, such as viologens, quinines, complexed transition metals, and tetrazolium salts; Pseudomonas putida, Pseudomonas putida KT 2240 [Lee 2007b]
- NADPH-dependent cytochrome c reductase assay for determination of activity with ferredoxin or flavodoxin as electron carrier; Anabaena sp. [Faro 2002]
- after cross-linking ferredoxin to ferredoxin NADP+-reductase the enzyme maintains most of the diaphorase activity and gains capacity to catalyze the NADPH-cytochrome c reaction without addition of free ferredoxin; Spinacia oleracea [Zanetti 1984]
- analysis of NADP+/H interaction and NADPH oxidation by hydride transfer to enzyme BoFPR. The enzyme has neither oxidase nor superoxide reductase activities, it binds NADP+/H and exhibits NADPH oxidoreductase activity; Brucella ovis, Brucella ovis ATCC 25840 [Perez-Amigot 2019]
- enzyme additionally displays high diaphorase activity using artificial acceptors and functions as a ferric reductase; Leptospira interrogans, Leptospira interrogans 56601 [Catalano-Dupuy 2011]
- enzyme associated with the cytochrome b6f complex can participate in the cyclic electron transport in the chloroplast as photosystem I-plastoquinone or NADPH-plastoquinone oxidoreductase. Ferredoxin is not directly required for plastoquinone reduction but is rather necessary for the reduction of ferredoxin reductase under light conditions during operation of the cyclic electron transport; Spinacia oleracea [Szymanska 2010]
- enzyme catalyzes the reduction of rubredoxin at rates comparable to those reported for NADH-rubredoxin oxidoreductases. At high concentrations, substrate inhibition is observed with electron donor NADPH; Bacillus subtilis, Bacillus subtilis 168 [Ittarat 2021]
- enzyme catalyzes the reduction of rubredoxin at rates comparable to those reported for NADH-rubredoxin oxidoreductases. At high concentrations, substrate inhibition is observed with electron donor NADPH, but not with NADH; Chlorobaculum tepidum, Chlorobaculum tepidum DSM 12025 [Ittarat 2021]
- enzyme contains no FAD but shows NADP-specific diaphorase activity; Spinacia oleracea [Suss 1979]
- enzyme has also NADPH-NAD transhydrogenase activity; Spinacia oleracea, Arthrospira platensis, Euglena gracilis [Shin 1963, Masaki 1979, Spano 1987]
- enzyme has also NADPH-cytochrome c reductase activity; Synechococcus sp., Anabaena sp., Pisum sativum, Rattus norvegicus, Zea mays [Koike 1980, Serrano 1986a, Dutton 1979, Pedersen 1978, Aliverti 2001, Serra 1993, Sagara Y.; Watanabe 1999]
- enzyme has also NADPH-diaphorase activity; Spinacia oleracea, Arthrospira platensis, Zea mays, Pisum sativum [Shin 1963, Masaki 1979, Aliverti 2001, Serra 1993]
- enzyme has also ferredoxin dependent cytochrome c reductase activity; Anabaena cylindrica, Euglena gracilis [Rowell 1981, Spano 1987]
- enzyme has also indonitrotetrazolium-violet diaphorase activity; Euglena gracilis [Spano 1987]
- enzyme has also irreversible NADPH-NAD+ transhydrogenase activity; Paenibacillus polymyxa [Yoch 1973]
- enzyme has also little NADP-2,6-dichlorophenol indophenol diaphorase activity; Arthrospira platensis, Anabaena cylindrica [Masaki 1979, Rowell 1981]
- enzyme has also low diaphorase activity; Phaseolus vulgaris [Hirasawa 1990]
- in vitro, the enzyme catalyses the NADPH-dependent reduction of various substrates, including ferredoxin, the analogue of its redox centre-ferricyanide, and the analogue of quinones, which is dibromothymoquinone; Triticum aestivum, Spinacia oleracea [Grzyb 2011]
- no changes are found in the kinetics of reduction of the FMN cofactor of flavodoxin modified by glycine ethyl ester as compared with the native protein (reaction of EC 1.19.1.1). The observed rate constants for reoxidation of ferredoxin by FNR are about 100fold decreased when phenylglyoxal-modified FNR is used; Nostoc sp., Nostoc sp. ATCC 29151 [Medina 1992]
- no substrates: pea ferredoxin, Escherichia coli ferredoxin, flavodoxin; Xanthomonas axonopodis [Tondo 2011]
- shows negligible activity when NADP+ is replaced with NAD+; Pseudomonas aeruginosa [Wang 2008]
- specificity for tightly bound electron acceptors, overview; Escherichia coli [Wan 2002]
- structure-function analysis of isozymes and chimeric mutant thereof; Spinacia oleracea [Aliverti 2004]
- the diaphorase reaction with NADPH and different electron acceptors, such as ferricyanide, complexed transition metals, substituted phenols, nitro derivatives, tetrazolium salts, NAD+, viologens, quinones, and cytochromes, is highly irreversible; Rhodobacter capsulatus, Anabaena sp. [Carrillo 2003]
- the diaphorase reaction with NADPH and different electron acceptors, such as ferricyanide, complexed transition metals, substituted phenols, nitroderivatives, tetrazolium salts, NAD+, viologens, quinones, and cytochromes, is highly irreversible; Escherichia coli, Azotobacter vinelandii [Carrillo 2003]
- the enzyme also shows NAD(P)H oxidase activity, overview; Bacillus subtilis [Seo 2004]
- the enzyme also shows NADPH-dependent cyt c reductase activity; Zea mays [Kimata-Ariga 2010]
- the enzyme binds to phycocyanin hexamers; Synechococcus sp. [Gomez-Lojero 2003]
- the enzyme does not interact with Arabidopsis ferredoxin 1; Arabidopsis thaliana [Koskela 2018]

References:
[Shin 1963] Shin, M.; Tagawa, K.; Arnon, D.I. Crystallization of ferredoxin-TPN reductase and its role in the photosynthetic apparatus of chloroplasts (1963), J. Biochem., 338, 84-96.
[Masaki 1979] Masaki, R.; Wada, K.; Matsubara, H. Isolation and characterization of two ferredoxin-NADP+ reductases from Spirulina platensis (1979), J. Biochem., 86, 951-962.
[Yamazaki 1990] Yamazaki, M.; Ichikawa, Y. Crystallization and comparative characterization of reduced nicotinamide adenine dinucleotide phosphate-ferredoxin reductase from sheep adrenocortical mitochondria (1990), Comp. Biochem. Physiol. B, 96, 93-100.
[Koike 1980] Koike, H.; Katoh, S. Thermal properties of NADP:ferredoxin oxidoreductase and ferredoxin isolated from a thermophilic blue-green alga (1980), Photosynth. Res., 1, 163-170.
[Serrano 1986a] Serrano, A.; Soncini, F.C.; Vallejos, R.H. Localization and quantitative determination of ferredoxin-NADP+ oxidoreductase, a thylakoid-bound enzyme in the cyanoacterium Anabaena sp. strain 7119 (1986), Plant Physiol., 82, 499-502.
[Rowell 1981] Rowell, P.; Diez, J.; Apte, S.K.; Stewart, W.D.P. Molecular heterogeneity of ferredoxin:NADP+ oxidoreductase from the cyanobacterium Anabaena cylindrica (1981), Biochim. Biophys. Acta, 657, 507-516.
[Dutton 1979] Dutton, J.E.; Rogers, L.J. Multiple isoenzymes of ferredoxin-nicotinamide-adenine dinucleotide phosphate (oxidized) reductase from Pisum sativum (1979), Biochem. Soc. Trans., 7, 1262-1264.
[Shahak 1981] Shahak, Y.; Crowther, D.; Hind, G. The involvement of ferredoxin-NADP+ reductase in cyclic electron transport in chloroplasts (1981), Biochim. Biophys. Acta, 636, 234-243.
[Böhme 1977] Böhme, H. On the role of ferredoxin and ferredoxin-NADP+ reductase in cyclic electron transport of spinach chloroplasts (1977), Eur. J. Biochem., 72, 283-289.
[Hirasawa 1990] Hirasawa, M.; Chang, K.T.; Knaff, D.B. Characterization of a ferredoxin:NADP+ oxidoreductase from a nonphotosynthetic plant tissue (1990), Arch. Biochem. Biophys., 276, 251-258.
[Spano 1987] Spano, A.J.; Schiff, J.A. Purification, properties, and cellular localization of Euglena ferredoxin-NADP reductase (1987), Biochim. Biophys. Acta, 894, 484-498.
[Gnanaiah 1986] Gnanaiah, W.; Omdahl, J.L. Isolation and characterization of pig kidney mitochondrial ferredoxin:NADP+ oxidoreductase (1986), J. Biol. Chem., 261, 12649-12654.
[Suss 1979] Suss, K.H. Isolation and partial characterization of membrane-bound ferredoxin-NADP+-reductase from chloroplasts (1979), FEBS Lett., 101, 305-310.
[Pedersen 1978] Pedersen, J.I.; Godager, H.K. Purification of NADPH-ferredoxin reductase from rat liver mitochondria (1978), Biochim. Biophys. Acta, 525, 28-36.
[Yoch 1973] Yoch, D.C. Purification and characterization of ferredoxin-nicotinamide adenine dinucleotide phosphate reductase from a nitrogen-fixing bacterium (1973), J. Bacteriol., 116, 384-391.
[Zanetti 1984] Zanetti, G.; Aliverti, A.; Curti, B. A cross-linked complex eetween ferredoxin and ferredoxin-NADP+ reductase (1984), J. Biol. Chem., 259, 6153-6157.
[Aliverti 2001] Aliverti, A.; Faber, R.; Finnerty, C.M.; Ferioli, C.; Pandini, V.; Negri, A.; Karplus, P.A.; Zanetti, G. Biochemical and crystallographic characterization of ferredoxin-NADP+ reductase from nonphotosynthetic tissues (2001), Biochemistry, 40, 14501-14508.
[Serra 1993] Serra, E.C.; Carillo, N.; Krapp, A.R.; Ceccarelli, E.A. One step purification of plant ferredoxin-NADP+ oxidoreductase expressed in Escherichia coli as fusion with glutathione S-transferase (1993), Protein Expr. Purif., 4, 539-546.
[Sagara Y.; Watanabe 1999] Sagara Y.; Watanabe, Y.; Kodama, H.; Aramaki, H. cDNA cloning, overproduction and characterization of rat adrenodoxin reductase (1999), Biochim. Biophys. Acta, 1434, 284-295.
[Sridhar Prasad 1998] Sridhar Prasad, G.; Kresge, N.; Muhlberg, A.B.; Shaw, A.; Jung, Y.S.; Burgess, B.K.; Stout, C.D. The crystal structure of NADPH:ferredoxin reductase from Azotobacter vinelandii (1998), Protein Sci., 7, 2541-2549.
[Perez-Dorado 2004] Perez-Dorado, I.; Bittel, C.; Cortez, N.; Hermoso, J.A. Crystallization and preliminary X-ray diffraction analysis of ferredoxin-NADP(H) reductase from Rhodobacter capsulatus (2004), Acta Crystallogr. Sect. D, 60, 2332-2335.
[Wan 2002] Wan, J.T.; Jarrett, J.T. Electron acceptor specificity of ferredoxin (flavodoxin):NADP+ oxidoreductase from Escherichia coli (2002), Arch. Biochem. Biophys., 406, 116-126.
[Seo 2004] Seo, D.; Kamino, K.; Inoue, K.; Sakurai, H. Purification and characterization of ferredoxin-NADP+ reductase encoded by Bacillus subtilis yumC (2004), Arch. Microbiol., 182, 80-89.
[Gomez-Lojero 2003] Gomez-Lojero, C.; Perez-Gomez, B.; Shen, G.; Schluchter, W.M.; Bryant, D.A. Interaction of ferredoxin:NADP+ oxidoreductase with phycobilisomes and phycobilisome substructures of the cyanobacterium Synechococcus sp. strain PCC 7002 (2003), Biochemistry, 42, 13800-13811.
[Aliverti 2004] Aliverti, A.; Pandini, V.; Zanetti, G. Domain exchange between isoforms of ferredoxin-NADP+ reductase produces a functional enzyme (2004), Biochim. Biophys. Acta, 1696, 93-101.
[Ceccarelli 2004] Ceccarelli, E.A.; Arakaki, A.K.; Cortez, N.; Carrillo, N. Functional plasticity and catalytic efficiency in plant and bacterial ferredoxin-NADP(H) reductases (2004), Biochim. Biophys. Acta, 1698, 155-165.
[Faro 2002] Faro, M.; Frago, S.; Mayoral, T.; Hermoso, J.A.; Sanz-Aparicio, J.; Gomez-Moreno, C.; Medina, M. Probing the role of glutamic acid 139 of Anabaena ferredoxin-NADP+ reductase in the interaction with substrates (2002), Eur. J. Biochem., 269, 4938-4947.
[Carrillo 2003] Carrillo, N.; Ceccarelli, E.A. Open questions in ferredoxin-NADP+ reductase catalytic mechanism (2003), Eur. J. Biochem., 270, 1900-1915.
[Jarrett 2002] Jarrett, J.T.; Wan, J.T. Thermal inactivation of reduced ferredoxin (flavodoxin):NADP+ oxidoreductase from Escherichia coli (2002), FEBS Lett., 529, 237-242.
[Teshima 2003] Teshima, K.; Fujita, S.; Hirose, S.; Nishiyama, D.; Kurisu, G.; Kusunoki, M.; Kimata-Ariga, Y.; Hase, T. A ferredoxin Arg-Glu pair important for efficient electron transfer between ferredoxin and ferredoxin-NADP(+) reductase (2003), FEBS Lett., 546, 189-194.
[Bittel 2003] Bittel, C.; Tabares, L.C.; Armesto, M.; Carrillo, N.; Cortez, N. The oxidant-responsive diaphorase of Rhodobacter capsulatus is a ferredoxin (flavodoxin)-NADP(H) reductase (2003), FEBS Lett., 553, 408-412.
[Cassan 2005] Cassan, N.; Lagoutte, B.; Setif, P. Ferredoxin-NADP+ reductase. Kinetics of electron transfer, transient intermediates, and catalytic activities studied by flash-absorption spectroscopy with isolated photosystem I and ferredoxin (2005), J. Biol. Chem., 280, 25960-25972.
[Grzyb 2004] Grzyb, J.; Waloszek, A.; Latowski, D.; Wieckowski, S. Effect of cadmium on ferredoxin:NADP+ oxidoreductase activity (2004), J. Inorg. Biochem., 98, 1338-1346.
[Medina 2004] Medina, M.; Gomez-Moreno, C. Interaction of ferredoxin-NADP+ reductase with its substrates: optimal interaction for efficient electron transfer (2004), Photosynth. Res., 79, 113-131.
[Karplus 2004] Karplus, P.A.; Faber, H.R. Structural aspects of plant ferredoxin: NADP(+) oxidoreductases (2004), Photosynth. Res., 81, 303-315.
[Bojko 2003] Bojko, M.; Kruk, J.; Wieckowski, S. Plastoquinones are effectively reduced by ferredoxin:NADP+ oxidoreductase in the presence of sodium cholate micelles. Significance for cyclic electron transport and chlororespiration (2003), Phytochemistry, 64, 1055-1060.
[Wang 2007] Wang, A.; Zeng, Y.; Han, H.; Weeratunga, S.; Morgan, B.N.; Moenne-Loccoz, P.; Schoenbrunn, E.; Rivera, M. Biochemical and structural characterization of Pseudomonas aeruginosa Bfd and FPR: ferredoxin NADP+ reductase and not ferredoxin is the redox partner of heme oxygenase under iron-starvation conditions (2007), Biochemistry, 46, 12198-12211.
[Wang 2008] Wang, A.; Rodriguez, J.C.; Han, H.; Schoenbrunn, E.; Rivera, M. X-ray crystallographic and solution state nuclear magnetic resonance spectroscopic investigations of NADP+ binding to ferredoxin NADP reductase from Pseudomonas aeruginosa (2008), Biochemistry, 47, 8080-8093.
[Lee 2007b] Lee, Y.; Yeom, J.; Kang, Y.S.; Kim, J.; Sung, J.S.; Jeon, C.O.; Park, W. Molecular characterization of fprB (ferredoxin-NADP+ reductase) in Pseudomonas putida KT2440 (2007), J. Microbiol. Biotechnol., 17, 1504-1512.
[Ikeda 2009] Ikeda, T.; Nakamura, M.; Arai, H.; Ishii, M.; Igarashi, Y. Ferredoxin-NADP reductase from the thermophilic hydrogen-oxidizing bacterium, Hydrogenobacter thermophilus TK-6 (2009), FEMS Microbiol. Lett., 297, 124-130.
[Yeom 2009b] Yeom, J.; Jeon, C.O.; Madsen, E.L.; Park, W. In vitro and in vivo interactions of ferredoxin-NADP+ reductases in Pseudomonas putida (2009), J. Biochem., 145, 481-491.
[Kimata-Ariga 2010] Kimata-Ariga, Y.; Sakakibara, Y.; Ikegami, T.; Hase, T. Electron transfer of site-specifically cross-linked complexes between ferredoxin and ferredoxin-NADP+ reductase (2010), Biochemistry, 49, 10013-10023.
[Peregrina 2010] Peregrina, J.R.; Sanchez-Azqueta, A.; Herguedas, B.; Martinez-Julvez, M.; Medina, M. Role of specific residues in coenzyme binding, charge-transfer complex formation, and catalysis in Anabaena ferredoxin NADP+-reductase (2010), Biochim. Biophys. Acta, 1797, 1638-1646.
[Mulo 2010] Mulo, P. Chloroplast-targeted ferredoxin-NADP+ oxidoreductase (FNR): Structure, function and location (2010), Biochim. Biophys. Acta, 1807, 927-934.
[Moolna 2010] Moolna, A.; Bowsher, C.G. The physiological importance of photosynthetic ferredoxin NADP+ oxidoreductase (FNR) isoforms in wheat (2010), J. Exp. Bot., 61, 2669-2681.
[Dumit 2010] Dumit, V.I.; Essigke, T.; Cortez, N.; Ullmann, G.M. Mechanistic insights into ferredoxin-NADP(H) reductase catalysis involving the conserved glutamate in the active site (2010), J. Mol. Biol., 397, 814-825.
[Liu 2010] Liu, Y.; Ma, W.; Mi, H. Increase of the expression and activity of ferredoxin-NADP+ oxidoreductase in the cells adapted to low CO2 in the cyanobacterium Synechocystis 6803 (2010), Photosynthetica, 48, 417-420.
[Szymanska 2010] Szymanska, R.; Dluzewska, J.; Slesak, I.; Kruk, J. Ferredoxin:NADP+ oxidoreductase bound to cytochrome b6f complex is active in plastoquinone reduction: implications for cyclic electron transport (2010), Physiol. Plant., 141, 289-298.
[Grzyb 2011] Grzyb, J.; Bojko, M.; Waloszek, A.; Strzalka, K. Ferredoxin:NADP+ oxidoreductase as a target of Cd2+ inhibitory action - biochemical studies (2011), Phytochemistry, 72, 14-20.
[Alte 2010] Alte, F.; Stengel, A.; Benz, J.P.; Petersen, E.; Soll, J.; Groll, M.; Boelter, B. Ferredoxin:NADPH oxidoreductase is recruited to thylakoids by binding to a polyproline type II helix in a pH-dependent manner (2010), Proc. Natl. Acad. Sci. USA, 107, 19260-19265.
[Lei 2010] Lei, C.; Rider, S.D.; Wang, C.; Zhang, H.; Tan, X.; Zhu, G. The apicomplexan Cryptosporidium parvum possesses a single mitochondrial-type ferredoxin and ferredoxin:NADP+ reductase system (2010), Protein Sci., 19, 2073-2084.
[Komori 2010b] Komori, H.; Seo, D.; Sakurai, T.; Higuchi, Y. Crystal structure analysis of Bacillus subtilis ferredoxin-NADP+ oxidoreductase and the structural basis for its substrate selectivity (2010), Protein Sci., 19, 2279-2290.
[Benz 2010] Benz, J.P.; Lintala, M.; Soll, J.; Mulo, P.; Boelter, B. A new concept for ferredoxin-NADP(H) oxidoreductase binding to plant thylakoids (2010), Trends Plant Sci., 15, 608-613.
[Sato 2011] Sato, J.; Takeda, K.; Nishiyama, R.; Watanabe, T.; Abo, M.; Yoshimura, E.; Nakagawa, J.; Abe, A.; Kawasaki, S.; Niimura, Y. Synechocystis ferredoxin-NADP+ oxidoreductase is capable of functioning as ferric reductase and of driving the Fenton reaction in the absence or presence of free flavin (2011), Biometals, 24, 311-321.
[Yan 2014] Yan, Z.; Nam, Y.W.; Fushinobu, S.; Wakagi, T. Sulfolobus tokodaii ST2133 is characterized as a thioredoxin reductase-like ferredoxin:NADP+ oxidoreductase (2014), Extremophiles, 18, 99-110.
[Catalano-Dupuy 2011] Catalano-Dupuy, D.L.; Musumeci, M.A.; Lopez-Rivero, A.; Ceccarelli, E.A. A highly stable plastidic-type ferredoxin-NADP(H) reductase in the pathogenic bacterium Leptospira interrogans (2011), PLoS ONE, 6, e26736.
[Tondo 2011] Tondo, M.L.; Musumeci, M.A.; Delprato, M.L.; Ceccarelli, E.A.; Orellano, E.G. Structural-functional characterization and physiological significance of ferredoxin-NADP reductase from Xanthomonas axonopodis pv. citri (2011), PLoS ONE, 6, e27124.
[Medina 1992] Medina, M.; Gomez-Moreno, C.; Tollin, G. Effects of chemical modification of Anabaena flavodoxin and ferredoxin-NADP+ reductase on the kinetics of interprotein electron transfer reactions (1992), Eur. J. Biochem., 210, 577-583.
[Valle 2015] Valle, L.; Abatedaga, I.; Vieyra, F.E.; Bortolotti, A.; Cortez, N.; Borsarelli, C.D. Enhancement of photophysical and photosensitizing properties of flavin adenine dinucleotide by mutagenesis of the C-terminal extension of a bacterial flavodoxin reductase (2015), Chemphyschem, 16, 872-883 .
[Demmer 2015] Demmer, J.K.; Huang, H.; Wang, S.; Demmer, U.; Thauer, R.K.; Ermler, U. Insights into flavin-based electron bifurcation via the NADH-dependent reduced ferredoxin NADP oxidoreductase structure (2015), J. Biol. Chem., 290, 21985-21995 .
[Szczepaniak 2013] Szczepaniak, K.; Worch, R.; Grzyb, J. Ferredoxin NADP+ oxidoreductase in junction with CdSe/ZnS quantum dots Characteristics of an enzymatically active nanohybrid (2013), J. Phys. Condens. Matter, 25, 194162 .
[Lintala 2014] Lintala, M.; Schuck, N.; Thormählen, I.; Jungfer, A.; Weber, K.; Weber, A.; Geigenberger, P.; Soll, J.; Bölter, B.; Mulo, P. Arabidopsis tic62 trol mutant lacking thylakoid-bound ferredoxin-NADP+ oxidoreductase shows distinct metabolic phenotype (2014), Mol. Plant, 7, 45-57 .
[Seo 2015b] Seo, D.; Naito, H.; Nishimura, E.; Sakurai, T. Replacement of Tyr50 stacked on the si-face of the isoalloxazine ring of the flavin adenine dinucleotide prosthetic group modulates Bacillus subtilis ferredoxin-NADP+ oxidoreductase activity toward NADPH (2015), Photosynth. Res., 125, 321-328 .
[Seo 2016] Seo, D.; Kitashima, M.; Sakurai, T.; Inoue, K. Kinetics of NADP+/NADPH reduction-oxidation catalyzed by the ferredoxin-NAD(P)+ reductase from the green sulfur bacterium Chlorobaculum tepidum (2016), Photosynth. Res., 130, 479-489 .
[Shinohara 2017] Shinohara, F.; Kurisu, G.; Hanke, G.; Bowsher, C.; Hase, T.; Kimata-Ariga, Y. Structural basis for the isotype-specific interactions of ferredoxin and ferredoxin NADP+ oxidoreductase an evolutionary switch between photosynthetic and heterotrophic assimilation (2017), Photosynth. Res., 134, 281-289 .
[Tewari 2014] Tewari, R.; Satoh, M.; Kado, S.; Mishina, K.; Anma, M.; Enami, K.; Hanaoka, M.; Watanabe, M. Overproduction of stromal ferredoxin NADPH oxidoreductase in H2O2-accumulating Brassica napus leaf protoplasts (2014), Plant Mol. Biol., 86, 627-639 .
[Kinoshita 2017] Kinoshita, M.; Kim, J.Y.; Kume, S.; Lin, Y.; Mok, K.H.; Kataoka, Y.; Ishimori, K.; Markova, N.; Kurisu, G.; Hase, T.; Lee, Y.H. Energetic basis on interactions between ferredoxin and ferredoxin NADP+ reductase at varying physiological conditions (2017), Biochem. Biophys. Res. Commun., 482, 909-915 .
[Soldano 2014] Soldano, A.; Yao, H.; Rivera, M.; Ceccarelli, E.A.; Catalano-Dupuy, D.L. Heme-iron utilization by Leptospira interrogans requires a heme oxygenase and a plastidic-type ferredoxin-NADP+ reductase (2014), Biochim. Biophys. Acta, 1840, 3208-3217 .
[Kinoshita 2015] Kinoshita, M.; Kim, J.Y.; Kume, S.; Sakakibara, Y.; Sugiki, T.; Kojima, C.; Kurisu, G.; Ikegami, T.; Hase, T.; Kimata-Ariga, Y.; Lee, Y.H. Physicochemical nature of interfaces controlling ferredoxin NADP+ reductase activity through its interprotein interactions with ferredoxin (2015), Biochim. Biophys. Acta, 1847, 1200-1211 .
[Yan 2015] Yan, R.; Adinolfi, S.; Pastore, A. Ferredoxin, in conjunction with NADPH and ferredoxin-NADP reductase, transfers electrons to the IscS/IscU complex to promote iron-sulfur cluster assembly (2015), Biochim. Biophys. Acta, 1854, 1113-1117 .
[Grzyb 2018] Grzyb, J.; Gieczewska, K.; Labuz, J.; Sztatelman, O. Detailed characterization of Synechocystis PCC 6803 ferredoxin NADP+ oxidoreductase interaction with model membranes (2018), Biochim. Biophys. Acta, 1860, 281-291 .
[Vorphal 2017] Vorphal, M.A.; Bruna, C.; Wandersleben, T.; Dagnino-Leone, J.; Lobos-Gonzalez, F.; Uribe, E.; Martinez-Oyanedel, J.; Bunster, M. Molecular and functional characterization of ferredoxin NADP(H) oxidoreductase from Gracilaria chilensis and its complex with ferredoxin (2017), Biol. Res., 50, 39 .
[Alcantara-Sanchez 2017] Alcantara-Sanchez, F.; Leyva-Castillo, L.E.; Chagolla-Lopez, A.; Gonzalez de la Vara, L.; Gomez-Lojero, C. Distribution of isoforms of ferredoxin-NADP+ reductase (FNR) in cyanobacteria in two growth conditions (2017), Int. J. Biochem. Cell Biol., 85, 123-134 .
[Nguyen 2017] Nguyen, D.M.N.; Schut, G.J.; Zadvornyy, O.A.; Tokmina-Lukaszewska, M.; Poudel, S.; Lipscomb, G.L.; Adams, L.A.; Dinsmore, J.T.; Nixon, W.J.; Boyd, E.S.; Bothner, B.; Peters, J.W.; Adams, M.W.W. Two functionally distinct NADP+-dependent ferredoxin oxidoreductases maintain the primary redox balance of Pyrococcus furiosus (2017), J. Biol. Chem., 292, 14603-14616 .
[Quaranta 2016] Quaranta, A.; Lagoutte, B.; Frey, J.; Setif, P. Photoreduction of the ferredoxin/ferredoxin-NADP+-reductase complex by a linked ruthenium polypyridyl chromophore (2016), J. Photochem. Photobiol. B, 160, 347-354 .
[Omairi-Nasser 2014] Omairi-Nasser, A.; Galmozzi, C.V.; Latifi, A.; Muro-Pastor, M.I.; Ajlani, G. NtcA is responsible for accumulation of the small isoform of ferredoxin NADP oxidoreductase (2014), Microbiology, 160, 789-794 .
[Martinez-Julvez 2018] Martinez-Julvez, M.; Goñi, G.; Perez-Amigot, D.; Laplaza, R.; Ionescu, I.; Petrocelli, S.; Tondo, M.; Sancho, J.; Orellano, E.; Medina, M. Identification of inhibitors targeting ferredoxin-NADP+ reductase from the Xanthomonas citri subsp. citri phytopathogenic bacteria (2018), Molecules, 23, E19 .
[Mulo 2017] Mulo, P.; Medina, M. Interaction and electron transfer between ferredoxin-NADP+ oxidoreductase and its partners structural, functional, and physiological implications (2017), Photosynth. Res., 134, 265-280 .
[Mosebach 2017] Mosebach, L.; Heilmann, C.; Mutoh, R.; Gaebelein, P.; Steinbeck, J.; Happe, T.; Ikegami, T.; Hanke, G.; Kurisu, G.; Hippler, M. Association of ferredoxin NADP+ oxidoreductase with the photosynthetic apparatus modulates electron transfer in Chlamydomonas reinhardtii (2017), Photosynth. Res., 134, 291-306 .
[Seo 2018] Seo, D.; Asano, T. C-terminal residues of ferredoxin-NAD(P)+ reductase from Chlorobaculum tepidum are responsible for reaction dynamics in the hydride transfer and redox equilibria with NADP+/NADPH (2018), Photosynth. Res., 136, 275-290 .
[Koskela 2018] Koskela, M.M.; Dahlstroem, K.M.; Goni, G.; Lehtimaeki, N.; Nurmi, M.; Velazquez-Campoy, A.; Hanke, G.; Boelter, B.; Salminen, T.A.; Medina, M.; Mulo, P. Arabidopsis FNRL protein is an NADPH-dependent chloroplast oxidoreductase resembling bacterial ferredoxin-NADP+ reductases (2018), Physiol. Plant., 162, 177-190 .
[Hachiya 2016] Hachiya, T.; Ueda, N.; Kitagawa, M.; Hanke, G.; Suzuki, A.; Hase, T.; Sakakibara, H. Arabidopsis root-type ferredoxin NADP(H) oxidoreductase 2 is involved in detoxification of nitrite in roots (2016), Plant Cell Physiol., 57, 2440-2450 .
[Lehtimaeki 2014] Lehtimaeki, N.; Koskela, M.M.; Dahlstroem, K.M.; Pakula, E.; Lintala, M.; Scholz, M.; Hippler, M.; Hanke, G.T.; Rokka, A.; Battchikova, n.; salminen, t.a.; mulo, p. posttranslational modifications of ferredoxin-NADP+ oxidoreductase in Arabidopsis chloroplasts (2014), Plant Physiol., 166, 1764-1776 .
[Kozuleva 2016] Kozuleva, M.; Goss, T.; Twachtmann, M.; Rudi, K.; Trapka, J.; Selinski, J.; Ivanov, B.; Garapati, P.; Steinhoff, H.J.; Hase, T.; Scheibe, R.; Klare, J.P.; Hanke, G.T. Ferredoxin NADP(H) oxidoreductase abundance and location influences redox poise and stress tolerance (2016), Plant Physiol., 172, 1480-1493 .
[Seo 2014] Seo, D.; Asano, T.; Komori, H.; Sakurai, T. Role of the C-terminal extension stacked on the re-face of the isoalloxazine ring moiety of the flavin adenine dinucleotide prosthetic group in ferredoxin-NADP+ oxidoreductase from Bacillus subtilis (2014), Plant Physiol. Biochem., 81, 143-148 .
[Boonma 2017] Boonma, S.; Romsang, A.; Duang-Nkern, J.; Atichartpongkul, S.; Trinachartvanit, W.; Vattanaviboon, P.; Mongkolsuk, S. The FinR-regulated essential gene fprA, encoding ferredoxin NADP+ reductase Roles in superoxide-mediated stress protection and virulence of Pseudomonas aeruginosa (2017), PLoS ONE, 12, e0172071 .
[Ittarat 2021] Ittarat, W.; Sato, T.; Kitashima, M.; Sakurai, H.; Inoue, K.; Seo, D. Rubredoxin from the green sulfur bacterium Chlorobaculum tepidum donates a redox equivalent to the flavodiiron protein in an NAD(P)H dependent manner via ferredoxin-NAD(P)+ oxidoreductase (2021), Arch. Microbiol., 203, 799-808 .
[Perez-Amigot 2019] Perez-Amigot, D.; Taleb, V.; Boneta, S.; Anoz-Carbonell, E.; Sebastian, M.; Velazquez-Campoy, A.; Polo, V.; Martinez-Julvez, M.; Medina, M. Towards the competent conformation for catalysis in the ferredoxin-NADP+ reductase from the Brucella ovis pathogen (2019), Biochim. Biophys. Acta, 1860, 148058.
[Grabsztunowicz 2021] Grabsztunowicz, M.; Rantala, M.; Ivanauskaite, A.; Blomster, T.; Koskela, M.M.; Vuorinen, K.; Tyystjaervi, E.; Burow, M.; Overmyer, K.; Maehoenen, A.P.; Mulo, P. Root-type ferredoxin-NADP+ oxidoreductase isoforms in Arabidopsis thaliana expression patterns, location and stress responses (2021), Plant Cell Environ., 44, 548-558.